MNXR196875: reaction in the MetaNetX namespace

Reaction: 6-(2-amino-2-carboxylatoethyl)-7-hydroxy-8-oxo-1,2,3,4,7,8-hexahydroquinoline-2,4-dicarboxylate + Acceptor = a reduced two electron carrier + 6-(2-amino-2-carboxyethyl)-7,8-dioxo-1,2,3,4,7,8-hexahydroquinoline-2,4-dicarboxylate
Not balanced or not checked.
Compounds:
- 6-(2-amino-2-carboxylatoethyl)-7-hydroxy-8-oxo-1,2,3,4,7,8-hexahydroquinoline-2,4-dicarboxylate (MNXM1372076; metacycM:CPD-12138), C14H14N2O8, charge -2, SMILES [NH3+]C(CC1=CC2=C(NC(C(=O)[O-])CC2C(=O)[O-])C(=O)C1O)C(=O)[O-]
- Acceptor (MNXM8975; keggC:C00028)
- a reduced two electron carrier (MNXM36; metacycM:Donor-H2), H4*, charge 0, SMILES [H][*]([H])([H])[H]
- 6-(2-amino-2-carboxyethyl)-7,8-dioxo-1,2,3,4,7,8-hexahydroquinoline-2,4-dicarboxylate (MNXM3877; chebi:58778), C14H12N2O8, charge -2, SMILES [NH3+]C(CC1=CC2=C(NC(C(=O)[O-])CC2C(=O)[O-])C(=O)C1=O)C(=O)[O-]
EC numbers: 1.1.99

The same reaction in each source database:
- MetaCyc RXN-15446: 6-(2-amino-2-carboxylatoethyl)-7-hydroxy-8-oxo-1,2,3,4,7,8-hexahydroquinoline-2,4-dicarboxylate + an oxidized electron carrier => 6-(2-amino-2-carboxyethyl)-7,8-dioxo-1,2,3,4,7,8-hexahydroquinoline 2,4-dicarboxylate + a reduced two electron carrier
